MNXR166855: 2-hydroxycyclohexanone 2-monooxygenase

Reaction: 2-hydroxycyclohexan-1-one + O2 + NADPH = NADP(+) + 6-oxohexanoate + H2O
Mass and charge balanced.
Compounds:
- 2-hydroxycyclohexan-1-one (MNXM1523; chebi:17878), C6H10O2, charge 0, SMILES O=C1CCCCC1O
- O2 (MNXM735438; chebi:15379), O2, charge 0, SMILES O=O
- NADPH (MNXM738702; chebi:57783), C21H26N7O17P3, charge -4, SMILES NC(=O)C1=CN([C@@H]2O[C@H](COP(=O)([O-])OP(=O)([O-])OC[C@H]3O[C@@H](N4C=NC5=C4N=CN=C5N)[C@H](OP(=O)([O-])[O-])[C@@H]3O)[C@@H](O)[C@H]2O)C=CC1
- NADP(+) (MNXM5; chebi:58349), C21H25N7O17P3, charge -3, SMILES NC(=O)C1=CC=C[N+]([C@@H]2O[C@H](COP(=O)([O-])OP(=O)([O-])OC[C@H]3O[C@@H](N4C=NC5=C4N=CN=C5N)[C@H](OP(=O)([O-])[O-])[C@@H]3O)[C@@H](O)[C@H]2O)=C1
- 6-oxohexanoate (MNXM831; chebi:18322), C6H9O3, charge -1, SMILES O=CCCCCC(=O)[O-]
- H2O (WATER; mnx:WATER), H2O, charge 0, SMILES [H]O[H]
EC numbers: 1.14.13.66 (2-hydroxycyclohexanone 2-monooxygenase)

The same reaction in each source database:
- Rhea 33283: 2-hydroxycyclohexan-1-one + NADPH + O2 = 6-oxohexanoate + NADP(+) + H2O
